Complex: RAB11a-RAB11FIP2-TICAM1-TICAM2 complex
Species: Homo sapiens
Database: CORUM
Description: FIP2 exists in a preformed complex with TRAM and TRIF (TICAM2, TICAM1) that is rapidly recruited to the E. coli binding site and enhanced by TLR4 activation. Interaction of FIP2 with TRAM controls both phagocytosis and TLR4-mediated TRAM-TRIF signaling from E. coli phagosomes. FIP2 binding to TRAM occurs via FIP2 and Rab11 positively regulates TRAM-FIP2 complex formation.(PMID:30883606)
Synonyms: TICAM1-TICAM2-RAB11FIP2-RAB11a complex; TRIF-TRAM-FIP2-RAB11A complex
Functions: pattern recognition receptor signaling pathway; toll-like receptor signaling pathway; MyD88-independent toll-like receptor signaling pathway; positive regulation of type I interferon production; positive regulation of interferon-beta production; toll-like receptor 4 signaling pathway; TRAM-dependent toll-like receptor 4 signaling pathway; defense response to bacterium; innate immune response; positive regulation of phagocytosis
Cell line: THP-1 cells, stimulated by E.coli
Purification: anti tag coimmunoprecipitation
Reference: PMID 30883606

Subunits (4):
- TICAM1 (TIR domain containing adaptor molecule 1): TIR domain-containing adapter molecule 1
- RAB11FIP2 (RAB11 family interacting protein 2): Rab11 family-interacting protein 2
- TICAM2 (TIR domain containing adaptor molecule 2): TIR domain-containing adapter molecule 2
- RAB11A (RAB11A, member RAS oncogene family): Ras-related protein Rab-11A
